Curated chemical-gene interactions, Comparative Toxicogenomics Database
Organism: Sus scrofa

Interactions in context:
- the compound inhibits the reaction [bisphenol A results in decreased secretion of IL10 protein] (PMID 38154151)
- the compound inhibits the reaction [bisphenol A results in increased secretion of IL1B protein] (PMID 38154151)
- the compound inhibits the reaction [bisphenol A results in increased expression of IL6 mRNA] (PMID 38154151)
- the compound inhibits the reaction [bisphenol A results in increased secretion of IL6 protein] (PMID 38154151)
- the compound inhibits the reaction [bisphenol A results in increased expression of MYD88 mRNA] (PMID 38154151)
- the compound inhibits the reaction [bisphenol A results in increased expression of NFKB1 mRNA] (PMID 38154151)
- the compound inhibits the reaction [bisphenol A results in increased expression of RELA protein] (PMID 38154151)
- the compound inhibits the reaction [bisphenol A results in decreased expression of TFF3 protein] (PMID 38154151)
- the compound inhibits the reaction [bisphenol A results in increased expression of TLR4 mRNA] (PMID 38154151)
- the compound inhibits the reaction [bisphenol A results in increased expression of TLR4 protein] (PMID 38154151)
- the compound inhibits the reaction [bisphenol A results in increased expression of TNF mRNA] (PMID 38154151)
- the compound inhibits the reaction [bisphenol A results in increased secretion of TNF protein] (PMID 38154151)

Effects on cell and tissue processes:
- [bisphenol A affects amino acid metabolic process] which results in decreased abundance of the compound, in Endometrium, Cells, Cultured, Organoids (PMID 38848930)
- [bisphenol A affects amino acid metabolic process] which results in decreased secretion of the compound, in Endometrium, Cells, Cultured, Organoids, Extracellular Fluid (PMID 38848930)
- [deoxynivalenol affects amino acid metabolic process] which affects the abundance of the compound, in Jejunum, Enterocytes, Cell Line (PMID 37257635)
- the compound inhibits the reaction [bisphenol A results in increased inflammatory response], in Intestines (PMID 38154151)
- [Bungarotoxins affects metabolic process] which results in decreased abundance of the compound, in Serum (PMID 34343594)
- the compound inhibits the reaction [bisphenol A results in increased negative regulation of feeding behavior] (PMID 38154151)
- the compound inhibits the reaction [[bisphenol A affects short-chain fatty acid metabolic process] which results in decreased abundance of Acetates], in Cecum (PMID 38154151)
- the compound inhibits the reaction [[bisphenol A affects short-chain fatty acid metabolic process] which results in decreased abundance of Butyrates], in Cecum (PMID 38154151)
- the compound inhibits the reaction [[bisphenol A affects short-chain fatty acid metabolic process] which results in decreased abundance of Fatty Acids, Volatile], in Cecum (PMID 38154151)

Compound: Glutamine (MeSH D005973)
